RXFP4 (Homo sapiens): relations recorded in Comparative Toxicogenomics Database

RXFP4 is affected by BKM120 [PMID 36139627]; Resveratrol [PMID 23557933]; benzo[a]pyrene [PMID 27901495]; bis(2-ethylhexyl) phthalate [PMID 31163220]; cisplatin [PMID 27392435]; sotorasib [PMID 36139627]; trametinib [PMID 36139627]; valproic acid [PMID 29154799].